Dcn (MGI:MGI:94872)
Organism: Mus musculus
Type: Gene Ontology causal activity model

Annotated activities:
- Dcn has extracellular matrix binding [PMID 18757743]
- Dcn has glycosaminoglycan binding [PMID 18757743]
- Dcn acts causally upstream of or within positive regulation of phosphatidylinositol 3-kinase/protein kinase B signal transduction [GO_REF:0000008]
- Dcn acts causally upstream of or within negative regulation of vascular endothelial growth factor signaling pathway [GO_REF:0000008]
- Dcn acts causally upstream of or within positive regulation of mitochondrial fission [GO_REF:0000008]
- Dcn acts causally upstream of or within positive regulation of transcription by RNA polymerase II [GO_REF:0000008]
- Dcn acts causally upstream of or within negative regulation of angiogenesis [GO_REF:0000008]
- Dcn acts causally upstream of or within positive regulation of macroautophagy [GO_REF:0000008]
- Dcn acts causally upstream of or within negative regulation of endothelial cell migration [GO_REF:0000008]
- Dcn acts causally upstream of or within positive regulation of mitochondrial depolarization [GO_REF:0000008]
Other statements:
- Dcn (located in extracellular matrix) [PMID 2212616]